pentahydroxychalcone 4'-O-glucoside (cpd25371) in ModelSEED biochemistry

formula C21H22O11, charge 0, mass 450.0; SMILES O=C(/C=C/c1ccc(O)c(O)c1)c1c(O)cc(O[C@@H]2O[C@H](CO)[C@@H](O)[C@H](O)[C@H]2O)cc1O; InChIKey GZTXEEPKLNRIEL-LYXDKPSQSA-N

Synonyms: 2',3,4,4',6'-pentahydroxychalcone 4'-O-beta-D-glucoside

MetaCyc CPD-8633

Formed in:
- Eriodictyol chalcone + UDP-GLUCOSE => UDP + H+ + pentahydroxychalcone 4'-O-glucoside (rxn24936, EC 2.4.1.-)
- UDP-glucose + Eriodictyol chalcone => UDP + H+ + pentahydroxychalcone 4'-O-glucoside (rxn37356, EC 2.4.1.-)
Consumed in:
- O2 + pentahydroxychalcone 4'-O-glucoside => H2O + Bracteatin 6-O-glucoside (rxn24938, EC 1.21.3.6)
- O2 + 2 pentahydroxychalcone 4'-O-glucoside => 2 H2O + 2 Aureusidin 6-O-glucoside (rxn47742)